Pathway: L-arginine biosynthesis
Organism: Dictyoglomus turgidum (strain DSM 6724 / Z-1310)

Class: Amino-acid biosynthesis

Sub-pathway: L-arginine from L-ornithine and carbamoyl phosphate
Step 2 of 3: Argininosuccinate synthase, gene argG (Dtur_1787), UniProt B8E0N9, EC 6.3.4.5
  L-citrulline + L-aspartate + ATP = 2-(N(omega)-L-arginino)succinate + AMP + diphosphate + H(+) [RHEA:10932]
  Location: Cytoplasm
  Evidence for the pathway: by sequence model

Sub-pathway: N(2)-acetyl-L-ornithine from L-glutamate
Step 3 of 4: N-acetyl-gamma-glutamyl-phosphate reductase, gene argC (Dtur_1786), UniProt B8E0N8, EC 1.2.1.38
  N-acetyl-L-glutamate 5-semialdehyde + phosphate + NADP(+) = N-acetyl-L-glutamyl 5-phosphate + NADPH + H(+) [RHEA:21588]
  Location: Cytoplasm
  Evidence for the pathway: by sequence model
